RHEA:52412: 4-phospho-D-erythronate + NAD(+) = 3-dehydro-4-O-phospho-D-erythronate + NADH + H(+)

Left side:
- 4-phospho-D-erythronate [4-O-phosphonato-D-erythronate(3−)]: CHEBI:58766; formula C4H6O8P, charge -3; SMILES O=C([O-])[C@H](O)[C@H](O)COP(=O)([O-])[O-]
- NAD(+) [NAD(1−)]: CHEBI:57540; formula C21H26N7O14P2, charge -1; SMILES NC(=O)c1ccc[n+]([C@@H]2O[C@H](COP(=O)([O-])OP(=O)([O-])OC[C@H]3O[C@@H](n4cnc5c(N)ncnc54)[C@H](O)[C@@H]3O)[C@@H](O)[C@H]2O)c1
Right side:
- 3-dehydro-4-O-phospho-D-erythronate [(R)-2-hydroxy-3-oxo-4-(phosphonatooxy)butanoate(3−)]: CHEBI:136593; formula C4H4O8P, charge -3; SMILES O=C([O-])[C@H](O)C(=O)COP(=O)([O-])[O-]
- NADH [NADH(2−)]: CHEBI:57945; formula C21H27N7O14P2, charge -2; SMILES NC(=O)C1=CN([C@@H]2O[C@H](COP(=O)([O-])OP(=O)([O-])OC[C@H]3O[C@@H](n4cnc5c(N)ncnc54)[C@H](O)[C@@H]3O)[C@@H](O)[C@H]2O)C=CC1
- H(+) [hydron]: CHEBI:15378; formula H, charge 1; SMILES [H+]
Reaction SMILES (left to right): O=C([O-])[C@H](O)[C@H](O)COP(=O)([O-])[O-].NC(=O)C1=CC=C[N+]([C@@H]2O[C@H](COP(=O)([O-])OP(=O)([O-])OC[C@H]3O[C@@H](N4C=NC5=C4N=CN=C5N)[C@H](O)[C@@H]3O)[C@@H](O)[C@H]2O)=C1>>O=C([O-])[C@H](O)C(=O)COP(=O)([O-])[O-].NC(=O)C1=CN([C@@H]2O[C@H](COP(=O)([O-])OP(=O)([O-])OC[C@H]3O[C@@H](N4C=NC5=C4N=CN=C5N)[C@H](O)[C@@H]3O)[C@@H](O)[C@H]2O)C=CC1.[H+]
Status: approved, chemically balanced.
Cross-references: MetaCyc RXN-18598
Comment: RHEA:52412 part of RHEA:52408

Literature: PMID:27402745
